Organism: Burkholderia ambifaria (strain ATCC BAA-244 / DSM 16087 / CCUG 44356 / LMG 19182 / AMMD) (Burkholderia cepacia (strain AMMD))

Sub-pathway: pyruvate from D-glyceraldehyde 3-phosphate
Step 3 of 5: 2,3-bisphosphoglycerate-dependent phosphoglycerate mutase, gene gpmA (Bamb_2912), UniProt Q0BBK5, EC 5.4.2.11
  (2R)-2-phosphoglycerate = (2R)-3-phosphoglycerate [RHEA:15901]
  Evidence for the pathway: by sequence model
Step 4 of 5: Enolase, gene eno (Bamb_2144), UniProt Q0BDS3, EC 4.2.1.11
  (2R)-2-phosphoglycerate = phosphoenolpyruvate + H2O [RHEA:10164]
  Cofactors: Mg(2+)
  Location: Cytoplasm. Secreted. Cell surface
  Function: Catalyzes the reversible conversion of 2-phosphoglycerate (2-PG) into phosphoenolpyruvate (PEP). It is essential for the degradation of carbohydrates via glycolysis.
  Evidence for the pathway: by sequence model

Pathway: glycolysis (carbohydrate degradation) in Burkholderia ambifaria (strain ATCC BAA-244 / DSM 16087 / CCUG 44356 / LMG 19182 / AMMD) (Burkholderia cepacia (strain AMMD)).
